Reaction: cannabichromenate = cannabinerolate
Not balanced or not checked.

The same reaction in each source database:
- ModelSEED: CBNRA = 2 H+ + 5-hydroxy-2-methyl-2-(4-methylpent-3-enyl)-7-pentyl-chromene-6-carboxylic acid

Names: RXN-7868.c
EC numbers: 1.3.-.-
Source identifiers: ModelSEED rxn24489
MetaNetX MNXR177022
